Relations of Homo sapiens ATIC in PhosphoSitePlus, through Pathway Commons

ATIC has its phosphorylation controlled by ALK [PMID 16946300, 17360941, 18083107, 18845790, 20090780, 21253578 and 1 more].
ATIC has its state changed by ALK [PMID 1374684, 1381348, 2466336, 2833705, 7543144, 7624799 and 125 more].